Reaction: Threonyl-AMP + diphosphate = L-threonine + ATP
Not balanced or not checked.
Compounds:
- Threonyl-AMP (MNXM1137631; sabiorkM:32560)
- diphosphate (MNXM11; chebi:33019), HO7P2, charge -3, SMILES [H]OP(=O)([O-])OP(=O)([O-])[O-]
- L-threonine (MNXM142; chebi:57926), C4H9NO3, charge 0, SMILES C[C@@H](O)[C@H]([NH3+])C(=O)[O-]
- ATP (MNXM3; chebi:30616), C10H12N5O13P3, charge -4, SMILES NC1=NC=NC2=C1N=CN2[C@@H]1O[C@H](COP(=O)([O-])OP(=O)([O-])OP(=O)([O-])[O-])[C@@H](O)[C@H]1O

The same reaction in each source database:
- SABIO-RK: ATP + Threonine = Diphosphate + Threonyl-AMP

Names: valine--tRNA ligase
EC numbers: 6.1.1.9 (valine--tRNA ligase)
Source identifiers: SABIO-RK 15991
MetaNetX MNXR195343
